Drug group: Berotralstat
KEGG drug group DG03079

Class
Metabolizing enzyme inhibitor
DG01645  CYP2D6 inhibitor
DG02852  CYP3A/CYP3A4 inhibitor
DG01522  CYP3A4 inhibitor
Transporter substrate
DG01665  ABCB1 substrate
DG01913  ABCG2 substrate

Members
D11673  Berotralstat (USAN/INN)
D11674  Berotralstat hydrochloride (JAN/USAN)  <JP/US>

Comment
ATC code: B06AC06
